MNXR199937: reaction in the MetaNetX namespace

Reaction: adenosine 3',5'-bisphosphate (MNXM1103458) + a D-glutamyl-gamma-D-alanyl-N-sulfo-L-2,3-diaminopropanoyl-[SulM L-2,3-diaminopropanoate-carrier protein domain] (MNXM1562843) + 2 H(+) (MNXM1) = 3'-phosphoadenylyl sulfate (MNXM1104555) + a D-glutamyl-gamma-D-alanyl-L-2,3-diaminopropanoyl-[SulM L-2,3-diaminopropanoate-carrier protein domain] (MNXM1562842)
Mass and charge balanced.
Compounds:
- adenosine 3',5'-bisphosphate (MNXM1103458; chebi:58343), C10H11N5O10P2, charge -4, SMILES NC1=NC=NC2=C1N=CN2[C@@H]1O[C@H](COP(=O)([O-])[O-])[C@@H](OP(=O)([O-])[O-])[C@H]1O
- a D-glutamyl-gamma-D-alanyl-N-sulfo-L-2,3-diaminopropanoyl-[SulM L-2,3-diaminopropanoate-carrier protein domain] (MNXM1562843; metacycM:D-Glu-gamma-L-Ala-Sulfo-DAP-SulM), C25H42N7O16PS2*2, charge -2, SMILES [*]N[C@@H](COP(=O)([O-])OCC(C)(C)[C@@H](O)C(=O)NCCC(=O)NCCSC(=O)[C@H](CNS(=O)(=O)[O-])NC(=O)[C@@H](C)NC(=O)CC[C@@H]([NH3+])C(=O)[O-])C([*])=O
- H(+) (MNXM1; mnx:PROTON), H, charge 1, SMILES [H+]
- 3'-phosphoadenylyl sulfate (MNXM1104555; chebi:58339), C10H11N5O13P2S, charge -4, SMILES NC1=NC=NC2=C1N=CN2[C@@H]1O[C@H](COP(=O)([O-])OS(=O)(=O)[O-])[C@@H](OP(=O)([O-])[O-])[C@H]1O
- a D-glutamyl-gamma-D-alanyl-L-2,3-diaminopropanoyl-[SulM L-2,3-diaminopropanoate-carrier protein domain] (MNXM1562842; metacycM:D-Glu-gamma-L-Ala-DAP-SulM), C25H44N7O13PS*2, charge 0, SMILES [*]N[C@@H](COP(=O)([O-])OCC(C)(C)[C@@H](O)C(=O)NCCC(=O)NCCSC(=O)[C@H](C[NH3+])NC(=O)[C@@H](C)NC(=O)CC[C@@H]([NH3+])C(=O)[O-])C([*])=O
EC numbers: 2.8.2.M5

The same reaction in each source database:
- MetaCyc RXN-23279: a D-glutamyl-gamma-D-alanyl-L-2,3-diaminopropanoyl-[SulM L-2,3-diaminopropanoate-carrier protein domain] + 3'-phosphoadenylyl-sulfate => a D-glutamyl-gamma-D-alanyl-N-sulfo-L-2,3-diaminopropanoyl-[SulM L-2,3-diaminopropanoate-carrier protein domain] + adenosine 3',5'-bisphosphate + 2 H+
